Reaction: 8 2 3 2'3' Tetrakis beta hydroxymyristoyl D glucosaminyl 1 6 beta D glucosamine 1 4' bisphosphate = 3 1' Phosphoethanolamin lipidIVa + 5 lipid IVA (E. coli)
Not balanced or not checked.
Compounds:
- 2 3 2'3' Tetrakis beta hydroxymyristoyl D glucosaminyl 1 6 beta D glucosamine 1 4' bisphosphate (MNXM1093291; biggM:lipidA_core)
- 1' Phosphoethanolamin lipidIVa (MNXM147659; biggM:enlipidA)
- lipid IVA (E. coli) (MNXM731760; chebi:58603), C68H126N2O23P2, charge -4, SMILES CCCCCCCCCCC[C@@H](O)CC(=O)N[C@H]1[C@H](OC[C@H]2O[C@H](OP(=O)([O-])[O-])[C@H](NC(=O)C[C@H](O)CCCCCCCCCCC)[C@@H](OC(=O)C[C@H](O)CCCCCCCCCCC)[C@@H]2O)O[C@H](CO)[C@@H](OP(=O)([O-])[O-])[C@@H]1OC(=O)C[C@H](O)CCCCCCCCCCC

The same reaction in each source database:
- BiGG: 2 3 2'3' Tetrakis beta hydroxymyristoyl  D glucosaminyl 1 6 beta D glucosamine 1 4' bisphosphate C68H126N2O23P2 = 0.375 1' Phosphoethanolamin lipidIVa C70H132N3O26P3 + 0.625 2,3,2'3'-Tetrakis(beta-hydroxymyristoyl)-D-glucosaminyl-1,6-beta-D-glucosamine 1,4'-bisphosphate

Names: Lipa core abundances

Source identifiers: BiGG LIPAcore
MetaNetX MNXR159199
